MNXR150753: glutaryl-[acp]-methyl-ester:malonyl-[acyl-carrier protein] C-acyltransferase (decarboxylating)

Reaction: CO2 + 3-Ketopimeloyl-[acp] methyl ester + Acyl-carrier protein = Glutaryl-[acp] methyl ester + carboxyacetyl-[acyl-carrier protein]
Not balanced or not checked.
EC numbers: 2.3.1.179 (beta-ketoacyl-[acyl-carrier-protein] synthase II); 2.3.1.41 (beta-ketoacyl-[acyl-carrier-protein] synthase I)

The same reaction in each source database:
- KEGG R10119 (glutaryl-[acp]-methyl-ester:malonyl-[acyl-carrier protein] C-acyltransferase (decarboxylating)): Glutaryl-[acp] methyl ester + Malonyl-[acyl-carrier protein] <=> 3-Ketopimeloyl-[acp] methyl ester + CO2 + Acyl-carrier protein
